Pathway: (R)-pantothenate biosynthesis
Organism: Citrifermentans bemidjiense (strain ATCC BAA-1014 / DSM 16622 / JCM 12645 / Bem) (Geobacter bemidjiensis)

Class: Cofactor biosynthesis

Sub-pathway: (R)-pantoate from 3-methyl-2-oxobutanoate
Step 1 of 2: 3-methyl-2-oxobutanoate hydroxymethyltransferase, gene panB (Gbem_3012), UniProt B5E846, EC 2.1.2.11
  (6R)-5,10-methylene-5,6,7,8-tetrahydrofolate + 3-methyl-2-oxobutanoate + H2O = 2-dehydropantoate + (6S)-5,6,7,8-tetrahydrofolate [RHEA:11824]
  Cofactors: Mg(2+)
  Location: Cytoplasm
  Evidence for the pathway: by sequence model

Sub-pathway: beta-alanine from L-aspartate
Step 1 of 1: Aspartate 1-decarboxylase, gene panD (Gbem_3010), UniProt B5E844, EC 4.1.1.11
  L-aspartate + H(+) = beta-alanine + CO2 [RHEA:19497]
  Cofactors: pyruvate
  Location: Cytoplasm
  Function: Catalyzes the pyruvoyl-dependent decarboxylation of aspartate to produce beta-alanine.
  Evidence for the pathway: by sequence model

Sub-pathway: (R)-pantothenate from (R)-pantoate and beta-alanine
Step 1 of 1: Pantothenate synthetase, gene panC (Gbem_3011), UniProt B5E845, EC 6.3.2.1
  (R)-pantoate + beta-alanine + ATP = (R)-pantothenate + AMP + diphosphate + H(+) [RHEA:10912]
  Location: Cytoplasm
  Function: Catalyzes the condensation of pantoate with beta-alanine in an ATP-dependent reaction via a pantoyl-adenylate intermediate.
  Evidence for the pathway: by sequence model
